ARL14 effector protein
KEGG ortholog K29162
Symbol: ARL14EP, ARF7EP
